Organism: Homo sapiens
Category: Metabolic

Compounds and other labels in the diagram:
Amino acids; Protein

Pathway: Zea mays pollen Drug Metabolism (SMP0128232)